Lipoxin biosynthetic process 1 (Mouse)
GO-CAM causal activity model. Organism: Mus musculus.

Steps, upstream to downstream:
1. arachidonate 5-lipoxygenase activity, enabled by Alox5 [PMID 23246375]
   arachidonate + dioxygen => water + leukotriene A4
   occurs in: cytosol [PMID 7629107]
   part of: leukotriene A4 biosynthetic process
   is causally upstream of, positive effect (+) step 2 (Alox12 oxidoreductase activity, acting on single donors with incorporation of molecular oxygen, incorporation of two atoms of oxygen)

2. oxidoreductase activity, acting on single donors with incorporation of molecular oxygen, incorporation of two atoms of oxygen, enabled by Alox12 [PMID 1310055]
   dioxygen + leukotriene A4 => lipoxin A4
   occurs in: cytosol [PMID 7868854]
   part of: lipoxin biosynthetic process [PMID 1310055, PMID 8305492]
   is causally upstream of step 5 (Hpgd oxidoreductase activity, acting on the CH-OH group of donors, NAD or NADP as acceptor)

3. arachidonate 15-lipoxygenase activity, enabled by Alox15 [PMID 22467300, PMID 8188678]
   dioxygen + arachidonate => 15(S)-HPETE(1-)
   occurs in: cytosol [PMID 8188678]
   part of: lipoxin biosynthetic process [PMID 21220563]
   is causally upstream of step 4 (Alox5 oxidoreductase activity, acting on single donors with incorporation of molecular oxygen, incorporation of two atoms of oxygen)
   Although in mice this gene product product primarily enables 12-lipoxygenase activity, the reference cited here shows that the enzyme can carry out 15-lipoxygenase activity at a 3-fold lower level.

4. oxidoreductase activity, acting on single donors with incorporation of molecular oxygen, incorporation of two atoms of oxygen, enabled by Alox5 [PMID 3132879]
   dioxygen + 15(S)-HPETE(1-) => lipoxin A4
   occurs in: cytosol [PMID 3132879]
   part of: lipoxin biosynthetic process [PMID 3132879]
   provides input for step 5 (Hpgd oxidoreductase activity, acting on the CH-OH group of donors, NAD or NADP as acceptor)

5. oxidoreductase activity, acting on the CH-OH group of donors, NAD or NADP as acceptor, enabled by Hpgd [PMID 10837478, PMID 32231583]
   NAD(1-) + lipoxin A4 => hydron + NADH(2-) + 15-oxolipoxin A4
   occurs in: cytosol [PMID 15044627]
   part of: lipoxin biosynthetic process [PMID 39566850]
   provides input for step 6 (Ptgr1 13-lipoxin reductase activity)
   Although the enzymes exist in vivo, PMID: 39566850 suggests that this product and substrate do not accumulate in macrophages. When added exogenously, they act as signaling molecules.

6. 13-lipoxin reductase activity, enabled by Ptgr1 [PMID 24853774]
   hydron + NADPH(4-) + 15-oxolipoxin A4 => NADP(3-) + 13,14-dihydro-15-oxolipoxin A4
   occurs in: cytosol [PMID 24853774]

Gene products: Alox12, Alox15, Alox5, Hpgd, Ptgr1